MNXR185793: aralkylamine N-acetyltransferase

Reaction: acetyl-CoA + 2-Arylethylamines = CoA
Not balanced or not checked.
Compounds:
- acetyl-CoA (MNXM1104266; chebi:57288), C23H34N7O17P3S, charge -4, SMILES CC(=O)SCCNC(=O)CCNC(=O)[C@H](O)C(C)(C)COP(=O)([O-])OP(=O)([O-])OC[C@H]1O[C@@H](N2C=NC3=C2N=CN=C3N)[C@H](O)[C@@H]1OP(=O)([O-])[O-]
- 2-Arylethylamines (MNXM478593; seedM:cpd21859), C2H7N*, charge 1, SMILES [*]CC[NH3+]
- CoA (MNXM727276; chebi:57287), C21H32N7O16P3S, charge -4, SMILES CC(C)(COP(=O)([O-])OP(=O)([O-])OC[C@H]1O[C@@H](N2C=NC3=C2N=CN=C3N)[C@H](O)[C@@H]1OP(=O)([O-])[O-])[C@@H](O)C(=O)NCCC(=O)NCCS
EC numbers: 2.3.1.87 (aralkylamine N-acetyltransferase)

The same reaction in each source database:
- ModelSEED rxn44558: Acetyl-CoA + 2-Arylethylamines = CoA + H+
